# MES304
Type: synthetic organic

Targets:
1. NPFF1 receptor [NPFFR1] (antagonist; pKi 6.9; human; PMID 25268943, 38522114)
2. NPFF2 receptor [NPFFR2] (antagonist; pKi 7.5; human; PMID 25268943, 38522114)